microRNA: hsa-miR-7849-3p
Species: Mus musculus
Database: miRTarBase
Content: experimentally tested microRNA to target interactions; genes are those of the organism named

Weak evidence from HITS-CLIP聽, PMID 24038734 (1):
- Fasl (Fas ligand)
